Ligand: JNJ-7706621
Type: synthetic organic

Targets:
1. aurora kinase A [AURKA] (inhibitor, inhibition; pIC50 7.7; human; PMID 30234987)
2. aurora kinase B [AURKB] (inhibitor, inhibition; pIC50 7.9; human; PMID 30234987)
3. cyclin dependent kinase 1 [CDK1] (inhibitor, inhibition; pIC50 8.2; human; PMID 15974571)
4. cyclin dependent kinase 2 [CDK2] (inhibitor, inhibition; pIC50 8.7; human; PMID 15974571)
5. Janus kinase 2 [JAK2] (inhibitor, binding; pKd 6.3; human; PMID 28626521)
6. Janus kinase 2 [JAK2] (inhibitor, binding; pKd 6.3; human; PMID 35653642)
7. Janus kinase 2 [JAK2] (inhibitor, inhibition; pIC50 7.0; human; PMID 28626521)